Curated chemical-gene interactions, Comparative Toxicogenomics Database (part 3 of 19)
Organism: Rattus norvegicus

- AKT activator SC79 inhibits the reaction [gamma-glutamylcysteine inhibits the reaction [[the compound Chloride results in increased abundance of the compound] which results in increased cleavage of CASP3 protein]] (PMID 34767868)
- Anisomycin inhibits the reaction [gamma-glutamylcysteine inhibits the reaction [[the compound Chloride results in increased abundance of the compound] which results in increased cleavage of CASP3 protein]] (PMID 34767868)
- benzyloxycarbonyl-isoleucyl-glutamyl-threonyl-aspartic acid fluoromethyl ketone inhibits the reaction [the compound results in increased cleavage of CASP3 protein] (PMID 29891925)
- brusatol inhibits the reaction [zingerone inhibits the reaction [[the compound Chloride results in increased abundance of the compound] which results in increased cleavage of CASP3 mRNA]] (PMID 38595292)
- [the compound Chloride results in increased abundance of the compound] which results in increased cleavage of CASP3 mRNA (PMID 38595292)
- [the compound Chloride results in increased abundance of the compound] which results in increased cleavage of CASP3 protein (PMID 30794693, 32599263, 33031904)
- [the compound Chloride results in increased abundance of the compound] which results in increased expression of and results in increased cleavage of CASP3 protein (PMID 36718047)
- [the compound Chloride results in increased abundance of the compound] which results in increased expression of CASP3 mRNA (PMID 37244046, 38001299)
- [the compound Chloride results in increased abundance of the compound] which results in increased expression of CASP3 protein (PMID 36356678, 37244046, 37819390)
- the compound inhibits the reaction [Camptothecin results in increased cleavage of CASP3 protein] (PMID 16263807)
- the compound inhibits the reaction [TNF protein results in increased cleavage of CASP3 protein] (PMID 16263807)
- the compound results in increased activity of and results in increased cleavage of CASP3 protein (PMID 24824807)
- the compound results in increased cleavage of and results in increased activity of CASP3 protein (PMID 25643798)
- carvacrol inhibits the reaction [the compound results in increased expression of CASP3 protein] (PMID 35316447)
- CASR protein affects the reaction [[the compound Chloride results in increased abundance of the compound] which results in increased cleavage of CASP3 protein] (PMID 32599263)
- Cholecalciferol inhibits the reaction [[the compound Chloride results in increased abundance of the compound] which results in increased expression of CASP3 mRNA] (PMID 37244046)
- Cholecalciferol inhibits the reaction [[the compound Chloride results in increased abundance of the compound] which results in increased expression of CASP3 protein] (PMID 37244046)
- chrysin inhibits the reaction [the compound results in increased expression of CASP3 mRNA] (PMID 37224935)
- dendropanoxide inhibits the reaction [[the compound Chloride results in increased abundance of the compound] which results in increased expression of and results in increased cleavage of CASP3 protein] (PMID 36718047)
- diallyl disulfide inhibits the reaction [the compound results in increased cleavage of CASP3 protein] (PMID 39536426)
- Gallic Acid inhibits the reaction [the compound results in increased expression of CASP3 protein] (PMID 37886005)
- gamma-glutamylcysteine inhibits the reaction [[the compound Chloride results in increased abundance of the compound] which results in increased cleavage of CASP3 protein] (PMID 34767868)
- icariin inhibits the reaction [the compound results in increased expression of CASP3 mRNA] (PMID 39197519)
- isoquercitrin inhibits the reaction [[the compound Chloride results in increased abundance of the compound] which results in increased expression of CASP3 mRNA] (PMID 38001299)
- isoquercitrin inhibits the reaction [[the compound Chloride results in increased abundance of the compound] which results in increased expression of CASP3 protein] (PMID 38001299)
- [Lead co-treated with the compound co-treated with Mercury co-treated with Arsenic] results in increased expression of CASP3 protein (PMID 37676925)
- [Lead co-treated with Manganese co-treated with the compound co-treated with Arsenic] results in increased expression of CASP3 mRNA (PMID 32246071)
- Lithium inhibits the reaction [the compound results in increased expression of CASP3 protein] (PMID 20455018)
- MIR363 mRNA promotes the reaction [the compound results in increased cleavage of CASP3 protein] (PMID 33857584)
- N-(2-cyclohexyloxy-4-nitrophenyl)methanesulfonamide inhibits the reaction [[the compound Chloride results in increased abundance of the compound] which results in increased cleavage of CASP3 protein] (PMID 30794693)
- N-(N-(3,5-difluorophenacetyl)alanyl)phenylglycine tert-butyl ester inhibits the reaction [[the compound Chloride results in increased abundance of the compound] which results in increased cleavage of CASP3 protein] (PMID 30794693)
- pifithrin inhibits the reaction [[the compound Chloride results in increased abundance of the compound] which results in increased cleavage of CASP3 protein] (PMID 33031904)
- pinostrobin inhibits the reaction [the compound results in increased expression of CASP3 mRNA] (PMID 37342552)
- Quercetin inhibits the reaction [the compound results in increased expression of CASP3 mRNA] (PMID 35714484, 36052148)
- Quercetin inhibits the reaction [the compound results in increased expression of CASP3 protein] (PMID 35714484, 36052148)
- SB 203580 promotes the reaction [the compound results in increased activity of and results in increased cleavage of CASP3 protein] (PMID 24824807)
- [Selenium co-treated with Zinc] inhibits the reaction [[Lead co-treated with the compound co-treated with Mercury co-treated with Arsenic] results in increased expression of CASP3 protein] (PMID 37676925)
- Selenium inhibits the reaction [[Lead co-treated with the compound co-treated with Mercury co-treated with Arsenic] results in increased expression of CASP3 protein] (PMID 37676925)
- Silymarin inhibits the reaction [[the compound Chloride results in increased abundance of the compound] which results in increased expression of and results in increased cleavage of CASP3 protein] (PMID 36718047)
- [Streptozocin co-treated with the compound] results in increased expression of CASP3 mRNA (PMID 32246071)
- [Streptozocin co-treated with Lead co-treated with Manganese co-treated with the compound co-treated with Arsenic] results in increased expression of CASP3 mRNA (PMID 32246071)
- U 0126 inhibits the reaction [the compound results in increased activity of and results in increased cleavage of CASP3 protein] (PMID 24824807)
- W 7 inhibits the reaction [the compound results in increased activity of CASP3 protein] (PMID 24144892)
- Zinc inhibits the reaction [[Lead co-treated with the compound co-treated with Mercury co-treated with Arsenic] results in increased expression of CASP3 protein] (PMID 37676925)
- zingerone inhibits the reaction [[the compound Chloride results in increased abundance of the compound] which results in increased cleavage of CASP3 mRNA] (PMID 38595292)
- agomelatine inhibits the reaction [[the compound Chloride results in increased abundance of the compound] which results in increased expression of CASP8 protein] (PMID 36356678)
- [the compound Chloride results in increased abundance of the compound] which affects the expression of CASP8 protein (PMID 39119833)
- the compound inhibits the reaction [TNF protein results in increased cleavage of and results in increased activity of CASP8 protein] (PMID 16263807)
- AKT activator SC79 inhibits the reaction [gamma-glutamylcysteine inhibits the reaction [[the compound Chloride results in increased abundance of the compound] which results in increased cleavage of CASP9 protein]] (PMID 34767868)
- alpha-Tocopherol inhibits the reaction [[cadmium nitrate results in increased abundance of the compound] which results in increased expression of CASP9 mRNA] (PMID 31620823)
- Anisomycin inhibits the reaction [gamma-glutamylcysteine inhibits the reaction [[the compound Chloride results in increased abundance of the compound] which results in increased cleavage of CASP9 protein]] (PMID 34767868)
- benzyloxycarbonyl-isoleucyl-glutamyl-threonyl-aspartic acid fluoromethyl ketone inhibits the reaction [the compound results in increased cleavage of CASP9 protein] (PMID 29891925)
- [the compound Chloride results in increased abundance of the compound] which results in increased cleavage of CASP9 protein (PMID 32599263, 34558789, 34767868)
- [the compound Chloride results in increased abundance of the compound] which results in increased expression of and results in increased cleavage of CASP9 protein (PMID 34558789)
- the compound inhibits the reaction [Camptothecin results in increased activity of CASP9 protein] (PMID 16263807)
- the compound inhibits the reaction [TNF protein results in increased activity of CASP9 protein] (PMID 16263807)
- [cadmium nitrate results in increased abundance of the compound] which results in increased expression of CASP9 mRNA (PMID 31620823)
- Caffeine inhibits the reaction [the compound results in increased expression of CASP9 mRNA] (PMID 33372294)
- CASR protein affects the reaction [[the compound Chloride results in increased abundance of the compound] which results in increased cleavage of CASP9 protein] (PMID 32599263)
- gamma-glutamylcysteine inhibits the reaction [[the compound Chloride results in increased abundance of the compound] which results in increased cleavage of CASP9 protein] (PMID 34767868)
- icariin inhibits the reaction [the compound results in increased expression of CASP9 mRNA] (PMID 39197519)
- MIR34A mRNA affects the reaction [[the compound Chloride results in increased abundance of the compound] which results in increased expression of CASP9 protein] (PMID 34558789)
- Quercetin inhibits the reaction [the compound results in increased expression of CASP9 mRNA] (PMID 36052148)
- Quercetin inhibits the reaction [the compound results in increased expression of CASP9 protein] (PMID 36052148)
- [Selenium co-treated with retinol acetate co-treated with Ascorbic Acid co-treated with alpha-Tocopherol] inhibits the reaction [the compound results in increased expression of CASP9 mRNA] (PMID 33372294)
- [the compound Chloride results in increased abundance of the compound] which affects the expression of CASR protein (PMID 32599263)
- [the compound Chloride results in increased abundance of the compound] which results in increased expression of CASR protein (PMID 27872163)
- Acetylcysteine inhibits the reaction [[the compound Chloride results in increased abundance of the compound] which results in decreased activity of CAT protein] (PMID 34767868)
- [Arsenic co-treated with the compound co-treated with Lead co-treated with Mercury co-treated with Chromium co-treated with Nickel co-treated with Manganese co-treated with Iron] results in decreased activity of CAT protein (PMID 17176674)
- Ascorbic Acid inhibits the reaction [the compound results in decreased activity of CAT protein] (PMID 22008531)
- bergenin inhibits the reaction [the compound results in decreased activity of CAT protein] (PMID 37949422)
- brusatol inhibits the reaction [[the compound Chloride results in increased abundance of the compound] which results in decreased expression of CAT protein] (PMID 34695510)
- [the compound Chloride results in increased abundance of the compound] which results in decreased activity of CAT protein (PMID 26089033, 31390532, 31639282)
- [the compound Chloride results in increased abundance of the compound] which results in decreased expression of CAT protein (PMID 26935153, 34695510)
- [the compound co-treated with Plant Preparations] results in increased activity of CAT protein (PMID 22995158)
- the compound results in increased activity of and results in increased expression of CAT protein (PMID 23916567)
- carvacrol inhibits the reaction [the compound results in decreased activity of CAT protein] (PMID 35316447)
- CAT results in decreased susceptibility to the compound (PMID 14977363)
- Chlorogenic Acid inhibits the reaction [[the compound Chloride results in increased abundance of the compound] which results in decreased activity of CAT protein] (PMID 31390532)
- Curcumin inhibits the reaction [[the compound Chloride results in increased abundance of the compound] which results in decreased activity of CAT protein] (PMID 38841432)
- dendropanoxide inhibits the reaction [[the compound Chloride results in increased abundance of the compound] which results in decreased activity of CAT protein] (PMID 36718047)
- diallyl tetrasulfide inhibits the reaction [the compound results in decreased activity of CAT protein] (PMID 17698948)
- diallyl tetrasulfide inhibits the reaction [the compound results in decreased expression of CAT] (PMID 17125799)
- Fatty Acids, Omega-3 inhibits the reaction [[[nickel chloride results in increased abundance of Nickel] co-treated with [the compound Chloride results in increased abundance of the compound]] results in decreased activity of CAT protein] (PMID 31639282)
- galangin inhibits the reaction [[the compound Chloride results in increased abundance of the compound] which results in decreased activity of CAT protein] (PMID 35384154)
- Gallic Acid inhibits the reaction [the compound results in decreased activity of CAT protein] (PMID 34237468)
- gamma-glutamylcysteine inhibits the reaction [[the compound Chloride results in increased abundance of the compound] which results in decreased activity of CAT protein] (PMID 34767868)
- Grape Seed Extract inhibits the reaction [[the compound Chloride results in increased abundance of the compound] which results in decreased expression of CAT protein] (PMID 26935153)
- Grape Seed Proanthocyanidins inhibits the reaction [[the compound Chloride results in increased abundance of the compound] which results in decreased activity of CAT protein] (PMID 26089033)
- [Lead co-treated with the compound co-treated with Mercury co-treated with Arsenic] results in decreased expression of CAT protein (PMID 37676925)
- Melatonin inhibits the reaction [the compound results in decreased expression of CAT] (PMID 22013727)
- naringenin inhibits the reaction [the compound results in decreased activity of CAT protein] (PMID 19409769)
- [[nickel chloride results in increased abundance of Nickel] co-treated with [the compound Chloride results in increased abundance of the compound]] results in decreased activity of CAT protein (PMID 31639282)
- pinostrobin inhibits the reaction [the compound results in decreased activity of CAT protein] (PMID 37342552)
- Plant Extracts inhibits the reaction [the compound results in decreased activity of CAT protein] (PMID 22008531)
- Plant Preparations promotes the reaction [the compound results in increased activity of CAT protein] (PMID 22995158)
- Quercetin inhibits the reaction [the compound results in decreased activity of CAT protein] (PMID 23543441, 32347499, 35714484)
- Quercetin inhibits the reaction [the compound results in decreased expression of CAT protein] (PMID 19615871)
- [Selenium co-treated with Zinc] inhibits the reaction [[Lead co-treated with the compound co-treated with Mercury co-treated with Arsenic] results in decreased expression of CAT protein] (PMID 37676925)
- Selenium inhibits the reaction [[Lead co-treated with the compound co-treated with Mercury co-treated with Arsenic] results in decreased expression of CAT protein] (PMID 37676925)
- Silymarin inhibits the reaction [[the compound Chloride results in increased abundance of the compound] which results in decreased activity of CAT protein] (PMID 36718047)
- Vitamin E inhibits the reaction [the compound results in increased activity of CAT protein] (PMID 14535831)
- wogonin inhibits the reaction [[the compound Chloride results in increased abundance of the compound] which results in decreased activity of CAT protein] (PMID 32781062)
- Zinc inhibits the reaction [[Lead co-treated with the compound co-treated with Mercury co-treated with Arsenic] results in decreased expression of CAT protein] (PMID 37676925)
- [the compound Chloride results in increased abundance of the compound] which results in increased expression of CBFA2T2 mRNA (PMID 39012411)
- [the compound Chloride results in increased abundance of the compound] which results in increased expression of CCDC40 mRNA (PMID 39012411)
- [the compound Chloride results in increased abundance of the compound] which results in decreased expression of CCDC80 mRNA (PMID 39012411)
- [the compound Chloride results in increased abundance of the compound] which results in increased expression of CCDC81 mRNA (PMID 39012411)
- [the compound Chloride results in increased abundance of the compound] which results in increased expression of CCL11 mRNA (PMID 39012411)
- [the compound Chloride results in increased abundance of the compound] which results in increased expression of CCL12 mRNA (PMID 39012411)
- the compound promotes the reaction [Dietary Fats results in increased expression of CCL2 mRNA] (PMID 39142430)
- (+)-JQ1 compound inhibits the reaction [the compound results in increased expression of CCL2 mRNA] (PMID 34392152)
- [the compound Chloride results in increased abundance of the compound] which results in increased expression of CCL6 mRNA (PMID 39012411)
- [the compound Chloride results in increased abundance of the compound] which results in decreased expression of CCNB2 mRNA (PMID 39012411)
- Fulvestrant inhibits the reaction [the compound results in increased expression of CCND1 mRNA] (PMID 24236210)
- Fulvestrant inhibits the reaction [the compound results in increased expression of CCND3 mRNA] (PMID 24236210)
- [the compound Chloride results in increased abundance of the compound] which results in increased expression of CCP110 mRNA (PMID 39012411)
- [the compound Chloride results in increased abundance of the compound] which results in increased expression of CCT7 mRNA (PMID 39012411)
- [the compound Chloride results in increased abundance of the compound] which results in decreased expression of CD151 mRNA (PMID 39012411)
- [the compound Chloride results in increased abundance of the compound] which results in decreased expression of CD276 mRNA (PMID 39012411)
- [the compound Chloride results in increased abundance of the compound] which results in decreased expression of CD6 mRNA (PMID 39012411)
- [the compound Chloride results in increased abundance of the compound] which results in decreased expression of CDC14A mRNA (PMID 39012411)
- [the compound Chloride results in increased abundance of the compound] which results in decreased expression of CDC42EP1 mRNA (PMID 39012411)
- [the compound Chloride results in increased abundance of the compound] which results in decreased expression of CDC42SE1 mRNA (PMID 39012411)
- [the compound Chloride results in increased abundance of the compound] which results in increased expression of CDH13 mRNA (PMID 39012411)
- [the compound Chloride results in increased abundance of the compound] which results in increased expression of CDH22 mRNA (PMID 39012411)
- [the compound Chloride results in increased abundance of the compound] which results in increased expression of CDHR1 mRNA (PMID 39012411)
- [the compound Chloride results in increased abundance of the compound] which results in increased expression of CDHR2 mRNA (PMID 39012411)
- [the compound Chloride results in increased abundance of the compound] which results in increased expression of CDHR5 mRNA (PMID 39012411)
- [the compound Chloride results in increased abundance of the compound] which results in decreased expression of CDYL2 mRNA (PMID 39012411)
- [the compound Chloride results in increased abundance of the compound] which results in decreased expression of CELF2 mRNA (PMID 39012411)
- [the compound Chloride results in increased abundance of the compound] which results in decreased expression of CENPF mRNA (PMID 39012411)
- [the compound Chloride results in increased abundance of the compound] which results in decreased expression of CEP295 mRNA (PMID 39012411)
- [the compound Chloride results in increased abundance of the compound] which results in decreased expression of CERK mRNA (PMID 39012411)
- [the compound Chloride results in increased abundance of the compound] which results in increased expression of CES1E mRNA (PMID 39012411)
- [the compound Chloride results in increased abundance of the compound] which results in decreased expression of CFAP52 mRNA (PMID 39012411)
- [the compound Chloride results in increased abundance of the compound] which results in increased expression of CFD mRNA (PMID 39012411)
- [the compound Chloride results in increased abundance of the compound] affects the reaction [CORO1A protein affects the expression of and affects the phosphorylation of CFL1 protein] (PMID 35121256)
- [the compound Chloride results in increased abundance of the compound] which results in increased expression of and results in decreased phosphorylation of CFL1 protein (PMID 35121256)
- [the compound Chloride results in increased abundance of the compound] which results in increased expression of CFLAR mRNA (PMID 39012411)
- [the compound Chloride results in increased abundance of the compound] which results in decreased expression of CFTR mRNA (PMID 39012411)
- [the compound Chloride results in increased abundance of the compound] which results in decreased expression of CGGBP1 mRNA (PMID 39012411)
- [the compound Chloride results in increased abundance of the compound] which results in decreased expression of CHN1 mRNA (PMID 39012411)
- [the compound Chloride results in increased abundance of the compound] which results in increased expression of CHORDC1 mRNA (PMID 39012411)
- [the compound Chloride results in increased abundance of the compound] which results in increased expression of CHRNE mRNA (PMID 39012411)
- MAP3K7 protein affects the reaction [the compound results in increased phosphorylation of CHUK protein] (PMID 32693121)
- [the compound Chloride results in increased abundance of the compound] which results in decreased expression of CIPC mRNA (PMID 39012411)
- [the compound Chloride results in increased abundance of the compound] which results in decreased expression of CIT mRNA (PMID 39012411)
- [the compound Chloride results in increased abundance of the compound] which results in increased expression of CITED1 mRNA (PMID 39012411)
- [the compound Chloride results in increased abundance of the compound] which results in decreased expression of CITED2 mRNA (PMID 39012411)
- [the compound Chloride results in increased abundance of the compound] which results in increased expression of CLDN14 mRNA (PMID 39012411)
- [the compound Chloride results in increased abundance of the compound] which results in decreased expression of CLIP2 mRNA (PMID 39012411)
- [the compound Chloride results in increased abundance of the compound] which results in increased expression of CLMN mRNA (PMID 39012411)
- [the compound Chloride results in increased abundance of the compound] which results in increased expression of CLN6 mRNA (PMID 39012411)
- [the compound Chloride results in increased abundance of the compound] which results in decreased expression of CLSPN mRNA (PMID 39012411)
- [the compound Chloride results in increased abundance of the compound] which results in decreased expression of CMTM3 mRNA (PMID 39012411)
- [the compound Chloride results in increased abundance of the compound] which results in decreased expression of CNOT6 mRNA (PMID 39012411)
- [the compound Chloride results in increased abundance of the compound] which results in decreased expression of CNOT7 mRNA (PMID 39012411)
- [the compound Chloride results in increased abundance of the compound] which results in decreased expression of CNTN4 mRNA (PMID 39012411)
- [the compound Chloride results in increased abundance of the compound] which results in decreased expression of CNTN5 mRNA (PMID 39012411)
- [the compound Chloride results in increased abundance of the compound] which results in increased expression of COL11A2 mRNA (PMID 39012411)
- [the compound Chloride results in increased abundance of the compound] which results in decreased expression of COL1A2 mRNA (PMID 30933759)
- [the compound Chloride results in increased abundance of the compound] which results in decreased expression of COL4A1 mRNA (PMID 39012411)
- [the compound Chloride results in increased abundance of the compound] which results in increased expression of COL4A3BP mRNA (PMID 39012411)
- [the compound Chloride results in increased abundance of the compound] which results in increased expression of COL9A2 mRNA (PMID 39012411)
- [the compound Chloride results in increased abundance of the compound] which results in increased expression of CORIN mRNA (PMID 39012411)
- [the compound Chloride results in increased abundance of the compound] affects the reaction [CORO1A protein affects the expression of PFN1 protein] (PMID 35121256)
- [the compound Chloride results in increased abundance of the compound] which results in increased expression of CORO1A mRNA (PMID 39012411)
- [the compound Chloride results in increased abundance of the compound] which results in increased expression of CORO1A protein (PMID 35121256)
- the compound promotes the reaction [Palmitic Acid results in increased expression of COX4 protein] (PMID 39142430)
- [the compound Chloride results in increased abundance of the compound] which results in increased expression of CPEB4 mRNA (PMID 39012411)
- [the compound Chloride results in increased abundance of the compound] which results in increased expression of CPNE6 mRNA (PMID 39012411)
- [the compound Chloride results in increased abundance of the compound] which results in increased expression of CPXM2 mRNA (PMID 39012411)
- [the compound Chloride results in increased abundance of the compound] which results in decreased expression of CR2 mRNA (PMID 39012411)
- 1,2-bis(2-aminophenoxy)ethane N,N,N',N'-tetraacetic acid acetoxymethyl ester inhibits the reaction [[the compound Chloride results in increased abundance of the compound] which results in increased phosphorylation of CREB1 protein] (PMID 30794693)
- 4-(4-fluorophenyl)-2-(4-hydroxyphenyl)-5-(4-pyridyl)imidazole inhibits the reaction [[the compound Chloride results in increased abundance of the compound] which results in increased phosphorylation of CREB1 protein] (PMID 30794693)
- Acetylcysteine inhibits the reaction [[the compound Chloride results in increased abundance of the compound] which results in increased phosphorylation of CREB1 protein] (PMID 30794693)
- [the compound Chloride results in increased abundance of the compound] which results in increased phosphorylation of CREB1 protein (PMID 30794693)
- NCSTN promotes the reaction [[the compound Chloride results in increased abundance of the compound] which results in increased phosphorylation of CREB1 protein] (PMID 30794693)
- N-(N-(3,5-difluorophenacetyl)alanyl)phenylglycine tert-butyl ester inhibits the reaction [[the compound Chloride results in increased abundance of the compound] which results in increased phosphorylation of CREB1 protein] (PMID 30794693)
- [the compound Chloride results in increased abundance of the compound] which results in increased expression of CREB3L3 mRNA (PMID 39012411)
- [the compound Chloride results in increased abundance of the compound] which results in increased expression of CREBRF mRNA (PMID 39012411)
- [the compound Chloride results in increased abundance of the compound] which results in increased expression of CRLF2 mRNA (PMID 39012411)
- [the compound Chloride results in increased abundance of the compound] which results in increased expression of CRYL1 mRNA (PMID 39012411)
- [the compound Chloride results in increased abundance of the compound] which results in increased expression of CSAD mRNA (PMID 39012411)
- [the compound Chloride results in increased abundance of the compound] which results in increased expression of CSF2 mRNA (PMID 39012411)
- [the compound Chloride results in increased abundance of the compound] which results in decreased expression of CSK mRNA (PMID 39012411)
- [the compound Chloride results in increased abundance of the compound] which results in decreased expression of CSNK1G2 mRNA (PMID 39012411)
- [the compound Chloride results in increased abundance of the compound] which results in increased expression of CSRP3 mRNA (PMID 39012411)
- [the compound Chloride results in increased abundance of the compound] which results in decreased expression of CTBP2 mRNA (PMID 39012411)
- [the compound Chloride results in increased abundance of the compound] which results in increased expression of CTDP1 mRNA (PMID 39012411)
- [the compound Chloride results in increased abundance of the compound] which results in decreased expression of CTGF mRNA (PMID 39012411)
- brusatol inhibits the reaction [[the compound Chloride results in increased abundance of the compound] which results in decreased cleavage of CTSB protein] (PMID 34695510)
- brusatol inhibits the reaction [[the compound Chloride results in increased abundance of the compound] which results in decreased expression of CTSB mRNA] (PMID 34695510)

Compound: Cadmium (MeSH D002104)
